NAD+ + 2-Hydroxy-butanoic acid = NADH + 2-Oxo-butanoic acid ( Propanoate metabolism )
Source: INOH, through Pathway Commons. Organism: Homo sapiens.
These relations were computed from reaction records, so a cited paper may support only one of the underlying steps. Where INOH names a whole class, such as kinases, every member is listed, tested or not.

Network:
- Each of 2-Hydroxy-butanoic acid, 2-Oxo-butanoic acid is consumed under control of LDHA, LDHAL6B, LDHB, LDHC.
- 2-Hydroxy-butanoic acid is used to produce 2-Oxo-butanoic acid.
- 2-Oxo-butanoic acid is used to produce 2-Hydroxy-butanoic acid.
- Each of LDHA, LDHAL6B, LDHB, LDHC controls production of 2-Hydroxy-butanoic acid, 2-Oxo-butanoic acid.

Genes (4): LDHA, LDHAL6B, LDHB, LDHC
Small molecules (2): 2-Hydroxy-butanoic acid; 2-Oxo-butanoic acid